Protein lipoylation via endogenous pathway in Mycobacterium leprae (strain TN)

Class: Protein modification

Sub-pathway: protein N(6)-(lipoyl)lysine from octanoyl-[acyl-carrier-protein]
Step 1 of 2: Octanoyltransferase, gene lipB (ML0859), UniProt O32961, EC 2.3.1.181
  octanoyl-[ACP] + L-lysyl-[protein] = N(6)-octanoyl-L-lysyl-[protein] + holo-[ACP] + H(+) [RHEA:17665]
  Location: Cytoplasm
  Function: Catalyzes the transfer of endogenously produced octanoic acid from octanoyl-acyl-carrier-protein onto the lipoyl domains of lipoate-dependent enzymes. Lipoyl-ACP can also act as a substrate although octanoyl-ACP is likely to be the physiological substrate.
  Evidence for the pathway: by sequence model
Step 2 of 2: Lipoyl synthase, gene lipA (ML0858), UniProt O32962, EC 2.8.1.8
  [[Fe-S] cluster scaffold protein carrying a second [4Fe-4S](2+) cluster] + N(6)-octanoyl-L-lysyl-[protein] + 2 oxidized [2Fe-2S]-[ferredoxin] + 2 S-adenosyl-L-methionine + 4 H(+) = [[Fe-S] cluster scaffold protein] + N(6)-[(R)-dihydrolipoyl]-L-lysyl-[protein] + 4 Fe(3+) + 2 hydrogen sulfide + 2 5'-deoxyadenosine + 2 L-methionine + 2 reduced [2Fe-2S]-[ferredoxin] [RHEA:16585]
  Cofactors: [4Fe-4S] cluster
  Location: Cytoplasm
  Function: Catalyzes the radical-mediated insertion of two sulfur atoms into the C-6 and C-8 positions of the octanoyl moiety bound to the lipoyl domains of lipoate-dependent enzymes, thereby converting the octanoylated domains into lipoylated derivatives.
  Evidence for the pathway: by sequence model
